One subsystem of iUTI89_1310, a genome-scale metabolic model of Escherichia coli UTI89: 51 reactions and 90 genes.

reaction | equation | compartment | EC | gene rule | PMID
ATP synthase (four protons for one ATP) (periplasm) | ADP [cytosol] + 4 H+ [periplasm] + Phosphate [cytosol] <=> ATP [cytosol] + H2O [cytosol] + 3 H+ [cytosol] | several | 3.6.3.14 | ((atpF and atpE and atpB) and (atpC and atpD and atpG and atpA and atpH) and atpI) or ((atpF and atpE and atpB) and (atpC and atpD and atpG and atpA and atpH)) | -
Cytochrome oxidase bd (ubiquinol-8: 2 protons) (periplasm) | 2 H+ [cytosol] + 0.5 O2 [cytosol] + Ubiquinol-8 [cytosol] => H2O [cytosol] + 2 H+ [periplasm] + Ubiquinone-8 [cytosol] | several | - | (appC and appB) or (cydA and cydB) | -
Cytochrome oxidase bo3 (ubiquinol-8: 4 protons) (periplasm) | 4 H+ [cytosol] + 0.5 O2 [cytosol] + Ubiquinol-8 [cytosol] => H2O [cytosol] + 4 H+ [periplasm] + Ubiquinone-8 [cytosol] | several | - | cyoD and cyoC and cyoB and cyoA | -
Gamma-butyrobetainyl-CoA: carnitine CoA transferase | Gamma-butyrobetainyl-CoA + L-Carnitine <=> L-Carnitinyl-CoA + Gamma-butyrobetaine | cytosol | 2.8.3.21 | caiB | -
Carnitine-CoA racemase | L-Carnitinyl-CoA <=> D-carnitinyl-CoA | cytosol | 5.1.1 | caiD | -
Crotonobetainyl-CoA: carnitine CoA transferase | L-Carnitine + Crotonobetainyl-CoA <=> L-Carnitinyl-CoA + Crotonobetaine | cytosol | 2.8.3.21 | caiB | -
Carnityl-CoA dehydratse | L-Carnitinyl-CoA <=> Crotonobetainyl-CoA + H2O | cytosol | 4.2.1.149 | caiD | -
Crotonobetaine-CoA Ligase | ATP + CoA + Crotonobetaine => ADP + Crotonobetainyl-CoA + Phosphate | cytosol | - | caiC | -
Carnitine-CoA Ligase | ATP + CoA + L-Carnitine => ADP + L-Carnitinyl-CoA + Phosphate | cytosol | - | caiC | -
D-Carnitine-CoA Ligase | ATP + CoA + D-Carnitine => ADP + D-carnitinyl-CoA + Phosphate | cytosol | - | caiC | -
Formate dehydrogenase (quinone-8) (periplasm) | Formate [periplasm] + 2 H+ [cytosol] + Ubiquinone-8 [cytosol] => CO2 [periplasm] + H+ [periplasm] + Ubiquinol-8 [cytosol] | several | - | (fdoI and fdoH and fdnG) or (fdnG and fdnH and fdnI) | -
Glycerol-3-phosphate dehydrogenase (ubiquinone-8) | Glycerol 3-phosphate + Ubiquinone-8 => Dihydroxyacetone phosphate + Ubiquinol-8 | cytosol | - | (glpA and glpB and glpC) or glpD | -
Glucose dehydrogenase (ubiquinone-8 as acceptor) (periplasm) | D-Glucose [periplasm] + H2O [periplasm] + Ubiquinone-8 [cytosol] => D-Gluconate [periplasm] + H+ [periplasm] + Ubiquinol-8 [cytosol] | several | - | gcd or yliI | -
Hydrogenase (ubiquinone-8: 2 protons) (periplasm) | Hydrogen [cytosol] + 2 H+ [cytosol] + Ubiquinone-8 [cytosol] => 2 H+ [periplasm] + Ubiquinol-8 [cytosol] | several | - | (hyaA and hyaB and hyaC) or (hybC and hybB and hybA and UTI89_C3419) or (hycG and hycF and hycE and hycD and hycC and hycB) | -
D-lactate dehydrogenase | D-Lactate + Ubiquinone-8 => Pyruvate + Ubiquinol-8 | cytosol | - | dld | -
Pyruvate oxidase | H2O + Pyruvate + Ubiquinone-8 => Acetate + CO2 + Ubiquinol-8 | cytosol | - | poxB | -
L-Lactate dehydrogenase (ubiquinone) | L-Lactate + Ubiquinone-8 => Pyruvate + Ubiquinol-8 | cytosol | 1.1.2.3 | lldD or (ykgE and ykgF and ykgG) | -
NADH dehydrogenase (ubiquinone-8 & 3 protons) (periplasm) | 4 H+ [cytosol] + NADH [cytosol] + Ubiquinone-8 [cytosol] => 3 H+ [periplasm] + NAD+ [cytosol] + Ubiquinol-8 [cytosol] | several | 1.6.5.3 | nuoN and nuoM and nuoL and nuoK and nuoJ and nuoI and nuoH and nuoG and nuoF and nuoE and nuoC and UTI89_C2567 and nuoA | -
NADH dehydrogenase (ubiquinone-8 ) | H+ + NADH + Ubiquinone-8 => NAD+ + Ubiquinol-8 | cytosol | - | ndh | -
NADPH Quinone Reductase (Ubiquinone-8) | H+ + NADPH + Ubiquinone-8 => NADP+ + Ubiquinol-8 | cytosol | - | mdaB | -
NAD transhydrogenase | NAD+ + NADPH => NADH + NADP+ | cytosol | 1.6.1.3, 1.6.1.2, 1.6.1.1 | sthA or (pntB and pntA) | -
Nitrate reductase (Ubiquinol-8) (periplasm) | 2 H+ [cytosol] + Nitrate [cytosol] + Ubiquinol-8 [cytosol] => H2O [cytosol] + 2 H+ [periplasm] + Nitrite [cytosol] + Ubiquinone-8 [cytosol] | several | - | (narV and narW and narH and narG) or (narG and narH and narJ and narI) | -
Nitrite Reductase (NADH) | 5 H+ + 3 NADH + Nitrite => 2 H2O + 3 NAD+ + Ammonium | cytosol | 1.7.1.4, 1.7.1.15 | nirB and nirD | -
Polyphosphate kinase | ATP + Diphosphate <=> ADP + Inorganic triphosphate | cytosol | - | ppk | -
Polyphosphate kinase | ATP + Phosphate <=> ADP + Diphosphate | cytosol | - | ppk | -
Quinol monooxygenase (Ubiquinol-8) | 2 O2 + Ubiquinol-8 => 2 H+ + 2 Superoxide anion + Ubiquinone-8 | cytosol | - | ygiN | -
NAD(P) transhydrogenase (periplasm) | 2 H+ [periplasm] + NADH [cytosol] + NADP+ [cytosol] => 2 H+ [cytosol] + NAD+ [cytosol] + NADPH [cytosol] | several | 1.6.1.1 | pntB and pntA | -
Succinate dehydrogenase (irreversible) | Ubiquinone-8 + Succinate => Fumarate + Ubiquinol-8 | cytosol | - | sdhC and sdhD and sdhA and sdhB | -
Thioredoxin reductase (NADPH) | H+ + NADPH + Oxidized thioredoxin => NADP+ + Reduced thioredoxin | cytosol | 1.8.1.9, 1.6.4.5 | (trxA and trxB) or (trxB and trxC) | -
Cytochrome oxidase bd (menaquinol-8: 2 protons) (periplasm) | 2 H+ [cytosol] + Menaquinol 8 [cytosol] + 0.5 O2 [cytosol] => H2O [cytosol] + 2 H+ [periplasm] + Menaquinone 8 [cytosol] | several | - | appC and appB | -
Formate Dehydrogenase (menaquinone-8) (periplasm) | Formate [periplasm] + 2 H+ [cytosol] + Menaquinone 8 [cytosol] => CO2 [periplasm] + H+ [periplasm] + Menaquinol 8 [cytosol] | several | - | (fdnG and fdnH and fdnI) or (fdoI and fdoH and fdnG) | -
Dimethyl sulfoxide reductase (Menaquinol 8) | Dimethyl sulfoxide + Menaquinol 8 => Dimethyl sulfide + H2O + Menaquinone 8 | cytosol | - | dmsA and dmsB and dmsC | -
Glycerol-3-phosphate dehydrogenase (menaquinone-8) | Glycerol 3-phosphate + Menaquinone 8 => Dihydroxyacetone phosphate + Menaquinol 8 | cytosol | - | glpA and glpB and glpC | -
Nitrate reductase (Menaquinol-8) (periplasm) | 2 H+ [cytosol] + Menaquinol 8 [cytosol] + Nitrate [cytosol] => H2O [cytosol] + 2 H+ [periplasm] + Menaquinone 8 [cytosol] + Nitrite [cytosol] | several | - | (narV and narW and narH and narG) or (narG and narH and narJ and narI) | -
Hydrogenase (menaquinone8: 2 protons) (periplasm) | Hydrogen [cytosol] + 2 H+ [cytosol] + Menaquinone 8 [cytosol] => 2 H+ [periplasm] + Menaquinol 8 [cytosol] | several | - | (hyaA and hyaB and hyaC) or (hybC and hybB and hybA and UTI89_C3419) | -
Quinol monooxygenase (menaquinol 8) | Menaquinol 8 + 2 O2 => 2 H+ + Menaquinone 8 + 2 Superoxide anion | cytosol | - | ygiN | -
L-Lactate dehydrogenase (menaquinone) | L-Lactate + Menaquinone 8 => Menaquinol 8 + Pyruvate | cytosol | 1.1.2.3 | lldD or (ykgE and ykgF and ykgG) | -
Trimethylamine N-oxide reductase (menaquinol 8) | H+ + Menaquinol 8 + Trimethylamine N-oxide => H2O + Menaquinone 8 + Trimethylamine | cytosol | - | dmsA and dmsB and dmsC | -
NADH dehydrogenase (menaquinone-8 & 0 protons) | H+ + Menaquinone 8 + NADH => Menaquinol 8 + NAD+ | cytosol | - | ndh | -
Trimethylamine N-oxide reductase (menaquinol 8) (periplasm) | H+ [periplasm] + Menaquinol 8 [cytosol] + Trimethylamine N-oxide [periplasm] => H2O [periplasm] + Menaquinone 8 [cytosol] + Trimethylamine [periplasm] | several | - | torC and torA | -
NADH dehydrogenase (menaquinone-8 & 3 protons) (periplasm) | 4 H+ [cytosol] + Menaquinone 8 [cytosol] + NADH [cytosol] => 3 H+ [periplasm] + Menaquinol 8 [cytosol] + NAD+ [cytosol] | several | 1.6.5.3 | nuoN and nuoM and nuoL and nuoK and nuoJ and nuoI and nuoH and nuoG and nuoF and nuoE and nuoC and UTI89_C2567 and nuoA | -
Dimethyl sulfoxide reductase (Menaquinol 8) (periplasm) | Dimethyl sulfoxide [periplasm] + Menaquinol 8 [cytosol] => Dimethyl sulfide [periplasm] + H2O [periplasm] + Menaquinone 8 [cytosol] | several | - | - | -
NADPH Quinone Reductase (Menaquinone-8) | H+ + Menaquinone 8 + NADPH => Menaquinol 8 + NADP+ | cytosol | - | mdaB | -
Dimethyl sulfoxide reductase (Demethylmenaquinol 8) | 2-Demethylmenaquinol 8 + Dimethyl sulfoxide => 2-Demethylmenaquinone 8 + Dimethyl sulfide + H2O | cytosol | - | dmsA and dmsB and dmsC | -
Glycerol-3-phosphate dehydrogenase (demethylmenaquinone-8) | 2-Demethylmenaquinone 8 + Glycerol 3-phosphate => 2-Demethylmenaquinol 8 + Dihydroxyacetone phosphate | cytosol | 1.1.99.5 | glpA and glpB and glpC | -
Trimethylamine N-oxide reductase (demethylmenaquinol 8) | 2-Demethylmenaquinol 8 + H+ + Trimethylamine N-oxide => 2-Demethylmenaquinone 8 + H2O + Trimethylamine | cytosol | - | dmsA and dmsB and dmsC | -
Hydrogenase (Demethylmenaquinone-8: 2 protons) (periplasm) | 2-Demethylmenaquinone 8 [cytosol] + Hydrogen [cytosol] + 2 H+ [cytosol] => 2-Demethylmenaquinol 8 [cytosol] + 2 H+ [periplasm] | several | 1.18.99.1 | (hyaA and hyaB and hyaC) or (hybC and hybB and hybA and UTI89_C3419) | -
Trimethylamine N-oxide reductase (demethylmenaquinol 8) (periplasm) | 2-Demethylmenaquinol 8 [cytosol] + H+ [periplasm] + Trimethylamine N-oxide [periplasm] => 2-Demethylmenaquinone 8 [cytosol] + H2O [periplasm] + Trimethylamine [periplasm] | several | - | torC and torA | -
NADH dehydrogenase (demethylmenaquinone-8 & 3 protons) (periplasm) | 2-Demethylmenaquinone 8 [cytosol] + 4 H+ [cytosol] + NADH [cytosol] => 2-Demethylmenaquinol 8 [cytosol] + 3 H+ [periplasm] + NAD+ [cytosol] | several | 1.6.5.3 | nuoN and nuoM and nuoL and nuoK and nuoJ and nuoI and nuoH and nuoG and nuoF and nuoE and nuoC and UTI89_C2567 and nuoA | -
NADH dehydrogenase (demethylmenaquinone-8 & 0 protons) | 2-Demethylmenaquinone 8 + H+ + NADH => 2-Demethylmenaquinol 8 + NAD+ | cytosol | - | ndh | -
NADPH Quinone Reductase (2-Demethylmenaquinone-8) | 2-Demethylmenaquinone 8 + H+ + NADPH => 2-Demethylmenaquinol 8 + NADP+ | cytosol | - | mdaB | -

Genes: atpF, atpE, atpB, atpC, atpD, atpG, atpA, atpH, atpI, appC, appB, cydA, cydB, cyoD, cyoC, cyoB, cyoA, dmsA, dmsB, dmsC, caiB, caiC, caiD, fdoI, fdoH, fdnG, fdnH, fdnI, glpA, glpB, glpC, glpD, gcd, yliI, hyaA, hyaB, hyaC, hybC, hybB, hybA, UTI89_C3419, hycG, hycF, hycE, hycD, hycC, hycB, dld, lldD, ykgE, ykgF, ykgG, ndh, nuoN, nuoM, nuoL, nuoK, nuoJ, nuoI, nuoH, nuoG, nuoF, nuoE, nuoC, UTI89_C2567, nuoA, mdaB, sthA, pntB, pntA, narV, narW, narH, narG, narJ, narI, nirB, nirD, poxB, ppk, ygiN, sdhC, sdhD, sdhA, sdhB, torC, torA, trxA, trxB, trxC

Subsystem: Oxidative Phosphorylation